Organism: Saccharomyces cerevisiae S288C
Assembly: Heterotetramer

Components:
- VAM7 (Vacuolar morphogenesis protein 7, UniProt P32912), 1 copy
- YKT6 (Synaptobrevin homolog YKT6, UniProt P36015), 1 copy
- VTI1 (t-SNARE VTI1, UniProt Q04338), 1 copy
- VAM3 (Syntaxin VAM3, UniProt Q12241), 1 copy

Evidence: biological system reconstruction evidence based on inference from background scientific knowledge used in manual assertion (ECO:0005547)
References: PMID 16912714, PMID 30097515, PMID 30097514, PMID 20521906, PMID 12802061, PMID 24119662

Complex: Vacuolar SNARE complex VAM3-VTI1-VAM7-YKT6
Complex Portal accession: CPX-1887
Also called: Soluble N-ethylmaleimide-sensitive factor (NSF) attachment receptor complex

SNARE complex required for autophagosome-vacuole fusion. Mediates membrane fusion through the spontaneous assembly of four complementary SNARE (soluble N-ethylmaleimide-sensitive factor attachment protein receptors) motifs. SNAREs bind to each other in-trans, that is, with SNAREs anchored in each apposed tethered membrane. The assembly process leads to a tight connection between the linked membranes and initiates membrane fusion.

Properties: When interacting sets of SNAREs are combined, the SNARE motifs spontaneously associate to form elongated coiled coils of four intertwined, parallel alpha-helices (a SNAREpin), with each helix being provided by a different SNARE motif. The centre of the bundle contains 16 stacked layers of interacting side chains. These layers are largely hydrophobic, except for a central 0 layer that contains three highly conserved glutamine (Q) residues and one highly conserved arginine (R) residue. SNARE motifs are classified into Qa-, Qb-, Qc- and R-SNAREs and the hetero-oligomeric SNARE complexes that drive membrane fusion require that each parallel four-helix bundles is invariant and contains one each of the Qa-, Qb-, Qc- and R-SNAREs.

Gene Ontology: vacuolar membrane (GO:0005774); autophagosome membrane (GO:0000421); amphisome-lysosome fusion (GO:0061911); intracellular protein transport (GO:0006886); vesicle fusion (GO:0006906); SNARE complex (GO:0031201)